Current model of the BB pathway
The Major Facilitator Superfamily-Type Transporter YmfE and the Multidrug-Efflux Activator Mta Mediate Bacillibactin Secretion in Bacillus subtilis . Marcus Miethke, et al. J Bacteriol. 2008 Aug;190(15):5143-5152. PMC2493272, F7

Current model of the BB pathway. Functional components for biosynthesis, secretion, uptake, and hydrolysis are indicated in rectangular boxes. Regulatory components are shown in star-shaped boxes. Positive or negative regulation is indicated at the arrows with plus or minus sign, respectively. Iron or ligand sensing (s) is also indicated. Dashed arrows and question marks in the case of Mta ligand sensing and degradation or export of BB hydrolysis products indicate that these processes are to be analyzed. NRPS, nonribosomal peptide sythetase.

Possible Homo sapiens genes, matched automatically to the figure's text: FURIN, THRA, THRB
